# olfactomedin-4
KEGG ortholog K25447
Symbol: OLFM4

Functional classification:
KEGG Orthology (KO) > Not Included in Pathway or Brite > Unclassified: signaling and cellular processes > Signaling proteins

Genes in model organisms:
Homo sapiens (human): OLFM4
Mus musculus (house mouse): Olfm4
Rattus norvegicus (rat): Olfm4
Danio rerio (zebrafish): si:ch211-194m7.4, si:ch211-194m7.5, olfm4l2, si:ch211-194m7.8, olfm4.2, olfm4.1, olmf4l1

Cross-references:
GO: 0045296

References:
Kobayashi D et al. Olfactomedin 4 promotes S-phase transition in proliferation of pancreatic cancer cells. Cancer Sci 98:334-40 (2007) doi:10.1111/j.1349-7006.2007.00397.x
Zhang J et al. Identification and characterization of a novel member of olfactomedin-related protein family, hGC-1, expressed during myeloid lineage development. Gene 283:83-93 (2002) doi:10.1016/s0378-1119(01)00763-6
